A KEGG ortholog group

Pathways
- Biosynthesis of enediyne antibiotics (map01059)

Functional classification
- KEGG Orthology (KO) > Brite Hierarchies > Protein families: metabolism > Polyketide biosynthesis proteins
- Polyketide biosynthesis proteins > Polyketide tailoring proteins > this ortholog

The ortholog described above: glycosyltransferase
KEGG ortholog K21216
Symbol: ncsC6
EC: 2.4.1.-

Cross-references
- COG: COG0463 COG2246
- CAZy: GT2

References
- Liu W et al. The neocarzinostatin biosynthetic gene cluster from Streptomyces carzinostaticus ATCC 15944 involving two iterative type I polyketide synthases. Chem Biol 12:293-302 (2005) PMID:15797213
